Curated chemical-gene interactions, Comparative Toxicogenomics Database (part 1 of 3)
Organism: Rattus norvegicus

The compound results in increased expression of mRNA:
- Cxcl1, Cxcl3, Il1b, Mmp9, Ptgs2, Sele, Sell, Selp, Timp1, Vcam1 (PMID 15734790)
- Ccl12, Ccl2, Cxcl2, Ifng, Il10, Il6, Tnf (PMID 12954792)
- Casp3, Hmox1 (PMID 27432233)
- Clic4, Myc (PMID 31693917)
- Cxcl9, Ptges (PMID 29879404)
- Nos1, Tlr4 (PMID 27984197)
- Bax (PMID 36827925)
- Gfap (PMID 38246289)
- Nos2 (PMID 11581148)
- Tac4 (PMID 22384199)
- Tgfb1 (PMID 21473879)

The compound results in increased expression of protein:
- Ccl2, Cxcl1, Cxcl2, Cxcl3, Il1b, Mpo, Ptges2 (PMID 15734790)
- Hp, Il10, Saa4 (PMID 29731490)
- Clic4, Myc (PMID 31693917)
- Il6, Tnf (PMID 12954792)
- Itgam, Sell (PMID 17370240)
- Bax (PMID 20521854)
- Comt (PMID 17573159)
- Gfap (PMID 38246289)
- Gpt (PMID 23073658)
- Hmox1 (PMID 27432233)
- Lep (PMID 21621857)
- Nos2 (PMID 11581148)
- Ptgs2 (PMID 16997862)
- Tp53 (PMID 30597158)

The compound results in decreased expression of mRNA:
- Arrb1, Bmal1, Esr1, Esr2, Htr1a, Ikbkb, Oprk1, Oprm1, Pomc, Tgfb2 (PMID 29879404)
- Tac1, Tacr1, Tacr3 (PMID 22384199)
- Agtr1a, Agtr1b (PMID 12810755)
- Hmox1, Nqo1 (PMID 36827925)
- Abcc2 (PMID 32553669)

The compound results in decreased expression of protein:
- Bcl2l1, Dusp1, Hmox1, Nfe2l2, Nqo1 (PMID 30597158)
- Alb, Sell (PMID 17370240)
- Cxcl10, Ifng (PMID 33516805)
- Bcl2 (PMID 31693917)
- Casp3 (PMID 20521854)
- Cat (PMID 36827925)
- Il10 (PMID 20360627)
- Serpinc1 (PMID 29731490)
- Th (PMID 17573159)

The compound results in increased phosphorylation of protein:
- Ikbkb, Mapk1, Mapk3, Rela (PMID 20190013)
- Akt1, Mapk8, Pik3r1 (PMID 36827925)

The compound results in increased secretion of protein:
- Ccl20, Tnf (PMID 15618187)
- Il10, Il6 (PMID 29879404)
- Gfer (PMID 23073658)
- Il1a (PMID 7536360)
- Il1b (PMID 20190013)

The compound results in increased activity of protein:
- ALT, Casp3 (PMID 27432233)
- Comt, Enpp1 (PMID 17573159)
- Mpo (PMID 20360627)
- Rela (PMID 15734790)

The compound affects the localization of protein:
- Abcc2 (PMID 32553669)
- Ncf1 (PMID 20190013)

The compound results in decreased phosphorylation of protein:
- Akt1 (PMID 31743544)
- Gsk3b (PMID 30597158)

The compound affects the expression of protein:
- Alox5 (PMID 11561080)
- Gpt (PMID 17370240)

The compound results in increased cleavage of protein:
- Casp3 (PMID 30597158)
- Casp9 (PMID 31693917)

The compound results in decreased activity of protein:
- Alox5 (PMID 12388339)

The compound results in decreased expression of mRNA alternative form:
- Ins2 (PMID 22558381)

Interactions in context:
- IL1B protein affects the reaction [the compound affects the localization of ABCC2 protein] (PMID 32553669)
- IL1B protein affects the reaction [the compound results in decreased expression of and results in decreased activity of ABCC2 protein] (PMID 32553669)
- the compound results in decreased expression of and results in decreased activity of ABCC2 protein (PMID 32553669)
- S-methylisothiopseudouronium inhibits the reaction [the compound results in decreased expression of AGTR1A mRNA] (PMID 12810755)
- S-methylisothiopseudouronium inhibits the reaction [the compound results in decreased expression of AGTR1B mRNA] (PMID 12810755)
- [2-(4-morpholinyl)-8-phenyl-4H-1-benzopyran-4-one co-treated with the compound] results in decreased phosphorylation of AKT1 protein (PMID 31743544)
- 2-(4-morpholinyl)-8-phenyl-4H-1-benzopyran-4-one inhibits the reaction [Doxepin inhibits the reaction [the compound results in decreased phosphorylation of AKT1 protein]] (PMID 31743544)
- celastrol inhibits the reaction [the compound results in increased phosphorylation of AKT1 protein] (PMID 36827925)
- Doxepin inhibits the reaction [the compound results in decreased phosphorylation of AKT1 protein] (PMID 31743544)
- [the compound co-treated with Galactosamine] results in decreased expression of ALB protein (PMID 35838105)
- purpurin anthraquinone inhibits the reaction [[the compound co-treated with Galactosamine] results in decreased expression of ALB protein] (PMID 35838105)
- [the compound results in decreased activity of ALOX5 protein] which results in decreased abundance of Leukotriene B4 (PMID 12388339)
- tetrakis(4-benzoic acid)porphyrin inhibits the reaction [[the compound results in decreased activity of ALOX5 protein] which results in decreased abundance of Leukotriene B4] (PMID 12388339)
- zileuton inhibits the reaction [the compound results in decreased activity of ALOX5 protein] (PMID 12388339)
- zileuton inhibits the reaction [the compound results in decreased expression of ALOX5 protein] (PMID 11561080)
- atipamezole inhibits the reaction [Dexmedetomidine inhibits the reaction [the compound results in increased expression of BAX protein]] (PMID 30597158)
- celastrol inhibits the reaction [the compound results in increased expression of BAX mRNA] (PMID 36827925)
- CLIC4 protein affects the reaction [the compound results in increased expression of BAX protein] (PMID 31693917)
- Dexmedetomidine inhibits the reaction [the compound results in increased expression of BAX protein] (PMID 30597158)
- MYC protein affects the reaction [the compound results in increased expression of BAX protein] (PMID 31693917)
- SB 216763 inhibits the reaction [the compound results in increased expression of BAX protein] (PMID 30597158)
- CLIC4 protein affects the reaction [the compound results in decreased expression of BCL2 protein] (PMID 31693917)
- MYC protein affects the reaction [the compound results in decreased expression of BCL2 protein] (PMID 31693917)
- atipamezole inhibits the reaction [Dexmedetomidine inhibits the reaction [the compound results in decreased expression of BCL2L1 protein]] (PMID 30597158)
- Dexmedetomidine inhibits the reaction [the compound results in decreased expression of BCL2L1 protein] (PMID 30597158)
- SB 216763 inhibits the reaction [the compound results in decreased expression of BCL2L1 protein] (PMID 30597158)
- [the compound co-treated with Galactosamine] results in increased cleavage of BID protein (PMID 12907702)
- [the compound co-treated with Rotenone] results in decreased expression of BMAL1 mRNA (PMID 30328585)
- [the compound co-treated with Rotenone] results in decreased expression of BMAL1 protein (PMID 30328585)
- 2-Acetylaminofluorene inhibits the reaction [[the compound co-treated with Galactosamine] results in increased cleavage of CASP3 protein] (PMID 12907702)
- atipamezole inhibits the reaction [Dexmedetomidine inhibits the reaction [the compound results in increased cleavage of CASP3 protein]] (PMID 30597158)
- celastrol inhibits the reaction [the compound results in increased expression of CASP3 mRNA] (PMID 36827925)
- CLIC4 protein affects the reaction [the compound results in increased cleavage of CASP3 protein] (PMID 31693917)
- Dexmedetomidine inhibits the reaction [the compound results in increased cleavage of CASP3 protein] (PMID 30597158)
- [the compound co-treated with Galactosamine] results in increased cleavage of CASP3 protein (PMID 12907702)
- MYC protein affects the reaction [the compound results in increased cleavage of CASP3 protein] (PMID 31693917)
- SB 216763 inhibits the reaction [the compound results in increased cleavage of CASP3 protein] (PMID 30597158)
- CLIC4 protein affects the reaction [the compound results in increased cleavage of CASP9 protein] (PMID 31693917)
- MYC protein affects the reaction [the compound results in increased cleavage of CASP9 protein] (PMID 31693917)
- celastrol inhibits the reaction [the compound results in decreased expression of CAT protein] (PMID 36827925)
- [the compound co-treated with Galactosamine] results in decreased activity of CAT protein (PMID 35838105)
- purpurin anthraquinone inhibits the reaction [[the compound co-treated with Galactosamine] results in decreased activity of CAT protein] (PMID 35838105)
- Edaravone inhibits the reaction [the compound results in increased expression of CCL12 mRNA] (PMID 12954792)
- Budesonide inhibits the reaction [the compound results in increased expression of CCL2 mRNA] (PMID 15734790)
- Budesonide inhibits the reaction [the compound results in increased expression of CCL2 protein] (PMID 15734790)
- Edaravone inhibits the reaction [the compound results in increased expression of CCL2 mRNA] (PMID 12954792)
- [the compound co-treated with Tobacco Smoke Pollution] results in increased expression of CCL2 protein (PMID 33516805)
- Resveratrol affects the reaction [the compound results in increased expression of CCL2 mRNA] (PMID 15734790)
- the compound affects the reaction [Tobacco Smoke Pollution affects the expression of CCL3 protein] (PMID 33516805)
- [the compound co-treated with Rotenone] results in decreased expression of CLOCK mRNA (PMID 30328585)
- [the compound co-treated with Rotenone] results in decreased expression of CLOCK protein (PMID 30328585)
- Budesonide inhibits the reaction [the compound results in increased expression of CXCL1 mRNA] (PMID 15734790)
- Budesonide inhibits the reaction [the compound results in increased expression of CXCL1 protein] (PMID 15734790)
- Resveratrol affects the reaction [the compound results in increased expression of CXCL1 mRNA] (PMID 15734790)
- Resveratrol inhibits the reaction [the compound results in increased expression of CXCL1 protein] (PMID 15734790)
- [the compound co-treated with Tobacco Smoke Pollution] results in increased expression of CXCL10 protein (PMID 33516805)
- Budesonide inhibits the reaction [the compound results in increased expression of CXCL2 mRNA] (PMID 15734790)
- Budesonide inhibits the reaction [the compound results in increased expression of CXCL2 protein] (PMID 15734790)
- Edaravone inhibits the reaction [the compound results in increased expression of CXCL2 mRNA] (PMID 12954792)
- [the compound co-treated with Tobacco Smoke Pollution] results in increased expression of CXCL2 protein (PMID 33516805)
- Resveratrol affects the reaction [the compound results in increased expression of CXCL2 mRNA] (PMID 15734790)
- Budesonide inhibits the reaction [the compound results in increased expression of CXCL3 mRNA] (PMID 15734790)
- Budesonide inhibits the reaction [the compound results in increased expression of CXCL3 protein] (PMID 15734790)
- Resveratrol affects the reaction [the compound results in increased expression of CXCL3 mRNA] (PMID 15734790)
- [the compound co-treated with Galactosamine] results in increased activity of CYP2E1 protein (PMID 35838105)
- purpurin anthraquinone inhibits the reaction [[the compound co-treated with Galactosamine] results in increased activity of CYP2E1 protein] (PMID 35838105)
- [the compound co-treated with Rotenone] results in decreased expression of DBP mRNA (PMID 30328585)
- [the compound co-treated with Rotenone] results in decreased expression of DBP protein (PMID 30328585)
- atipamezole inhibits the reaction [Dexmedetomidine inhibits the reaction [the compound results in decreased expression of DUSP1 protein]] (PMID 30597158)
- Dexmedetomidine inhibits the reaction [the compound results in decreased expression of DUSP1 protein] (PMID 30597158)
- SB 216763 inhibits the reaction [the compound results in decreased expression of DUSP1 protein] (PMID 30597158)
- [[Chlorodiphenyl (54% Chlorine) co-treated with aroclor 1242 co-treated with aroclor 1248] results in increased susceptibility to the compound] which results in increased expression of ESR2 mRNA (PMID 29879404)
- [the compound co-treated with Galactosamine] results in decreased activity of G6PD protein (PMID 35838105)
- purpurin anthraquinone inhibits the reaction [[the compound co-treated with Galactosamine] results in decreased activity of G6PD protein] (PMID 35838105)
- Quercetin inhibits the reaction [the compound results in increased expression of GFAP mRNA] (PMID 38246289)
- Quercetin inhibits the reaction [the compound results in increased expression of GFAP protein] (PMID 38246289)
- Dactinomycin promotes the reaction [the compound results in increased secretion of GFER protein] (PMID 23073658)
- the compound promotes the reaction [Dactinomycin results in increased secretion of GFER protein] (PMID 23073658)
- celastrol inhibits the reaction [the compound results in increased expression of GPT protein] (PMID 36827925)
- Dexmedetomidine inhibits the reaction [the compound results in increased expression of GPT protein] (PMID 30597158)
- [the compound co-treated with Galactosamine] results in increased expression of GPT protein (PMID 35838105)
- purpurin anthraquinone inhibits the reaction [[the compound co-treated with Galactosamine] results in increased expression of GPT protein] (PMID 35838105)
- SB 216763 inhibits the reaction [the compound results in increased expression of GPT protein] (PMID 30597158)
- atipamezole inhibits the reaction [Dexmedetomidine inhibits the reaction [the compound results in decreased phosphorylation of GSK3B protein]] (PMID 30597158)
- Dexmedetomidine inhibits the reaction [the compound results in decreased phosphorylation of GSK3B protein] (PMID 30597158)
- SB 216763 inhibits the reaction [the compound results in decreased phosphorylation of GSK3B protein] (PMID 30597158)
- [the compound co-treated with Galactosamine] results in decreased activity of GSR protein (PMID 35838105)
- purpurin anthraquinone inhibits the reaction [[the compound co-treated with Galactosamine] results in decreased activity of GSR protein] (PMID 35838105)
- atipamezole inhibits the reaction [Dexmedetomidine inhibits the reaction [the compound results in decreased expression of HMOX1 protein]] (PMID 30597158)
- celastrol inhibits the reaction [the compound results in decreased expression of HMOX1 mRNA] (PMID 36827925)
- Dexmedetomidine inhibits the reaction [the compound results in decreased expression of HMOX1 protein] (PMID 30597158)
- [the compound co-treated with Galactosamine] results in increased activity of HMOX1 protein (PMID 35838105)
- the compound results in increased expression of and results in increased activity of HMOX1 protein (PMID 20360627)
- perflexane promotes the reaction [the compound results in increased expression of and results in increased activity of HMOX1 protein] (PMID 20360627)
- purpurin anthraquinone inhibits the reaction [[the compound co-treated with Galactosamine] results in increased activity of HMOX1 protein] (PMID 35838105)
- SB 216763 inhibits the reaction [the compound results in decreased expression of HMOX1 protein] (PMID 30597158)
- zinc protoporphyrin inhibits the reaction [perflexane promotes the reaction [the compound results in increased expression of and results in increased activity of HMOX1 protein]] (PMID 20360627)
- alpha-Tocopherol results in decreased susceptibility to [IFNG protein co-treated with the compound] (PMID 16307444)
- Dexamethasone inhibits the reaction [[the compound co-treated with IFNG protein] results in increased expression of NOS2 mRNA] (PMID 12694877)
- Edaravone inhibits the reaction [the compound results in increased expression of IFNG mRNA] (PMID 12954792)
- [IFNG protein co-treated with IL1A protein co-treated with TNF protein co-treated with the compound] results in increased susceptibility to Clarithromycin (PMID 19362101)
- [IFNG protein co-treated with IL1A protein co-treated with TNF protein co-treated with the compound] results in increased susceptibility to nefazodone (PMID 19362101)
- [IFNG protein co-treated with IL1A protein co-treated with TNF protein co-treated with the compound] results in increased susceptibility to Ranitidine (PMID 19362101)
- [IFNG protein co-treated with IL1A protein co-treated with TNF protein co-treated with the compound] results in increased susceptibility to telithromycin (PMID 19362101)
- [IFNG protein co-treated with IL1A protein co-treated with TNF protein co-treated with the compound] results in increased susceptibility to trovafloxacin (PMID 19362101)
- [IFNG protein co-treated with the compound] results in increased abundance of Nitric Oxide (PMID 16307444)
- [IFNG protein co-treated with the compound] results in increased expression of NOS2 protein (PMID 16307444)
- [IFNG protein co-treated with the compound] results in increased phosphorylation of JUN protein (PMID 16307444)
- mangiferin inhibits the reaction [[the compound co-treated with IFNG protein] results in increased expression of NOS2 mRNA] (PMID 12694877)
- SB 203580 inhibits the reaction [[IFNG protein co-treated with the compound] results in increased abundance of Nitric Oxide] (PMID 16307444)
- SB 203580 inhibits the reaction [[IFNG protein co-treated with the compound] results in increased expression of NOS2 protein] (PMID 16307444)
- 7-(2-(cyclopropylmethoxy)-6-hydroxyphenyl)-5-(3-piperidinyl)-1,4-dihydro-2H-pyrido(2,3-d)(1,3)oxazin-2-one inhibits the reaction [the compound results in increased phosphorylation of IKBKB protein] (PMID 20190013)
- IKBKB affects the reaction [the compound inhibits the reaction [Glucose results in increased expression of INS2 mRNA alternative form]] (PMID 22558381)
- Edaravone inhibits the reaction [the compound results in increased expression of IL10 mRNA] (PMID 12954792)
- perflexane inhibits the reaction [the compound results in decreased expression of IL10 protein] (PMID 20360627)
- Sulfasalazine promotes the reaction [the compound results in increased expression of IL10 protein] (PMID 29731490)
- zinc protoporphyrin inhibits the reaction [perflexane inhibits the reaction [the compound results in decreased expression of IL10 protein]] (PMID 20360627)
- the compound promotes the reaction [Cadmium Chloride results in increased secretion of IL1A protein] (PMID 7536360)
- 2-(4-morpholinyl)-8-phenyl-4H-1-benzopyran-4-one inhibits the reaction [Doxepin inhibits the reaction [the compound results in increased secretion of IL1B protein]] (PMID 31743544)
- 7-(2-(cyclopropylmethoxy)-6-hydroxyphenyl)-5-(3-piperidinyl)-1,4-dihydro-2H-pyrido(2,3-d)(1,3)oxazin-2-one inhibits the reaction [the compound results in increased expression of IL1B mRNA] (PMID 20190013)
- 7-(2-(cyclopropylmethoxy)-6-hydroxyphenyl)-5-(3-piperidinyl)-1,4-dihydro-2H-pyrido(2,3-d)(1,3)oxazin-2-one inhibits the reaction [the compound results in increased secretion of IL1B protein] (PMID 20190013)
- Budesonide inhibits the reaction [the compound results in increased expression of IL1B mRNA] (PMID 15734790)
- Budesonide inhibits the reaction [the compound results in increased expression of IL1B protein] (PMID 15734790)
- celastrol inhibits the reaction [the compound results in increased expression of IL1B mRNA] (PMID 36827925)
- celastrol inhibits the reaction [the compound results in increased expression of IL1B protein] (PMID 36827925)
- [[Chlorodiphenyl (54% Chlorine) co-treated with aroclor 1242 co-treated with aroclor 1248] results in increased susceptibility to the compound] which results in increased secretion of IL1B protein (PMID 29879404)
- Doxepin inhibits the reaction [the compound results in increased secretion of IL1B protein] (PMID 31743544)
- Nicotine inhibits the reaction [the compound results in increased expression of IL1B mRNA] (PMID 27984197)
- Resveratrol affects the reaction [the compound results in increased expression of IL1B mRNA] (PMID 15734790)
- Resveratrol inhibits the reaction [the compound results in increased expression of IL1B protein] (PMID 15734790)
- Sulfasalazine inhibits the reaction [the compound results in increased expression of IL1B protein] (PMID 29731490)
- Budesonide inhibits the reaction [the compound results in increased expression of IL6 mRNA] (PMID 15734790)
- Budesonide inhibits the reaction [the compound results in increased expression of IL6 protein] (PMID 15734790)
- [Cadmium Chloride co-treated with the compound] results in increased secretion of IL6 protein (PMID 7536360)
- celastrol inhibits the reaction [the compound results in increased expression of IL6 mRNA] (PMID 36827925)
- celastrol inhibits the reaction [the compound results in increased expression of IL6 protein] (PMID 36827925)
- [[Chlorodiphenyl (54% Chlorine) co-treated with aroclor 1242 co-treated with aroclor 1248] results in increased susceptibility to the compound] which results in increased secretion of IL6 protein (PMID 29879404)
- Edaravone inhibits the reaction [the compound results in increased expression of IL6 mRNA] (PMID 12954792)
- Edaravone inhibits the reaction [the compound results in increased expression of IL6 protein] (PMID 12954792)
- the compound promotes the reaction [Cadmium Chloride results in increased secretion of IL6 protein] (PMID 7536360)

Compound: lipopolysaccharide, Escherichia coli O111 B4 (MeSH C440499)
